Text mining of the figure suggests these Homo sapiens genes: GLS, PDC, LDHA

Caption: Molecular mechanisms of intracellular lactate production and export. Tumor cells predominantly rely on aerobic glycolysis, converting glucose into lactate via LDHA even in normoxic conditions, sustaining glycolytic flux and rapid proliferation. Glutaminolysis serves as an alternative pathway, where glutamine is metabolized into α-KG, feeding the TCA cycle and contributing to lactate production. Lactate transport is mediated by MCTs: MCT1 facilitates lactate influx or efflux depending on tissue type, while MCT4 predominantly drives lactate efflux in glycolytic or hypoxic cells. These pathways underscore tumor cells' metabolic flexibility and reliance on lactate dynamics for energy and biosynthesis. (Created with BioRender.com)
Paper: Lactate-mediated metabolic reprogramming of tumor-associated macrophages: implications for tumor progression and therapeutic potential. Xiaohan Jin, et al. Front Immunol. 2025;16(NA). PMC12106438, F2
Pathway figure: Molecular mechanisms of intracellular lactate production and export
